Category: Papillary ependymoma
Organism: Homo sapiens
Source: DisGeNet, disease

Members (6):
1. BCL7C, EPHB2, GDNF, RAB3A, RTBDN, ZNF668